MNXR206204: reaction in the MetaNetX namespace

Reaction: 1-Stearoylglycerophosphoinositol [side 1] = 1-Stearoylglycerophosphoinositol [side 2]
Mass and charge balanced. Transport between compartments.
Compounds:
- 1-Stearoylglycerophosphoinositol (MNXM1560696; vmhM:pailste_hs), C27H52O12P, charge -1, SMILES CCCCCCCCCCCCCCCCCC(=O)OCC(O)COP(=O)([O-])OC1C(O)C(O)C(O)C(O)C1O

The same reaction in each source database:
- VMH PAILSTE_HSSECt: 1-Stearoylglycerophosphoinositol [cytosol] => 1-Stearoylglycerophosphoinositol [extracellular]
- VMH PAILSTE_HSt1e: 1-Stearoylglycerophosphoinositol [extracellular] => 1-Stearoylglycerophosphoinositol [cytosol]
